Category: cytosol
Organism: Homo sapiens
Source: HumanCellMap, localization

Members (294):
AAK1, ACTA2, ACTBL2, ACTC1, ACTN4, AGTPBP1, AIF1L, AKAP13, ALDH1A2, ALDH3B1, AP2A1, AP2A2, AP2S1, ARHGAP17, ARHGAP35, ARPC1A, ARPC5, ARPC5L, ARPIN, ASNS, ATG3, ATRIP, BAG3, BCAR1, BCAS3, BMP2K, BUB1, BUB1B, C1orf198, C6orf132, CALD1, CAP1, CAP2, CAPZA1, CBL, CCDC25, CCDC50, CCDC6, CCDC91, CCDC92, CD2AP, CDR2, CDR2L, CENPB, CFAP36, CLTC, CLTCL1, CNN2, CNN3, COBL
COBLL1, COG7, CORO1C, CORO7, CPSF3, CRACD, CRTC1, CRYBG1, CSTF2T, CTTN, CTTNBP2NL, DAAM1, DAB2, DBN1, DBNL, DCP1A, DENND1A, DES, DHPS, DICER1, DIXDC1, DMTN, DNAAF2, DNAH5, DNMBP, DOCK4, DPYSL2, DPYSL3, DPYSL4, DPYSL5, DSP, DVL2, DVL3, ECD, EDC4, EEF2K, EFHD1, EIF2AK1, ELP1, ELP4, ELP6, ENAH, ENSA, EPN2, EPRS1, EPS15, EPS15L1, ERCC6L, EVL, EZR
FAM107B, FAM193A, FAM83G, FBXO30, FGD4, FHOD1, FKBP15, FLII, FNBP1L, FOXO1, GAK, GAPVD1, GGA2, GIPC1, GIT1, GIT2, GPHN, GRK2, H3C15, HECTD1, HINT1, HLCS, HOOK1, HS1BP3, IMPDH1, INA, IQCB1, IRAK1, ITPKA, ITSN1, ITSN2, JMY, KATNB1, KEAP1, KIF11, KIF21A, KLC1, KLC2, KNTC1, KRT18, KRT19, KRT8, LASP1, LCP1, LIMA1, LIMCH1, LIMD1, LMO7, LPP, LRRFIP1
LRRFIP2, MAGED2, MAP2K5, MLXIP, MPRIP, MSN, MYCBP, MYT1, N4BP1, NANP, NCK2, NEBL, NEK9, NES, NEXN, NHSL1, NRBF2, NUDT5, PAAT, PALLD, PALM2AKAP2, PASK, PAWR, PDCD2L, PDLIM1, PDLIM3, PDLIM5, PDLIM7, PFN1, PGAM2, PHAF1, PHKA1, PIK3C2A, PJA2, PLS1, PLS3, POC5, PPP1R12A, PPP1R18, PPP1R9B, PPP2R3A, PPP2R3B, PPP2R5D, PPP6R1, PPP6R2, PPP6R3, PRKCZ, PRMT7, PROSER2, PRPH
PSMD12, PTK2, PTPN12, PTPN23, PXN, R3HCC1L, RAD54L2, RANBP9, RAP1GDS1, RAPH1, RASSF5, RCOR2, RDX, REPS1, RIPK2, RPLP2, SCIN, SCP2, SDCBP, SEPTIN10, SEPTIN2, SFMBT1, SH3D19, SH3GL1, SH3KBP1, SHTN1, SIRT2, SMAP1, SMG1, SNRPE, SNX4, SORBS1, SORBS3, SPART, SPC24, SRPK2, STAT2, STK24, STK3, STK38, STMN1, STRN, STRN4, SUMO1, SVIL, SYNJ1, TACC3, TAGLN2, TARS1, TBC1D15
TBCE, TES, TFCP2, THADA, TLN2, TMOD1, TMOD2, TMOD3, TPM4, TRIM62, TRIM9, TRIP6, TSC22D2, TTC28, TUBGCP3, TWF1, TWF2, TXNDC9, UBAP1, UBE2O, UBP1, UBR4, UNC13D, USP15, USP24, VASP, VCL, VCPIP1, VIM, WASHC1, WASHC2A, WASL, WDR45, WIPF2, WIPF3, WNK1, WNK2, WNK3, XIAP, YAP1, ZFP36L2, ZNF217, ZNF516, ZYX